Glycerophospholipid Metabolism in Shigella flexneri 2a str. 2457T (part 1 of 2)
Subsystem of iS_1188, a genome-scale metabolic model of Shigella flexneri 2a str. 2457T. It holds 224 reactions and 22 genes.

1. Acyl-(acyl carrier protein):phosphate acyltransferase (C12:0)
   Dodecanoyl-ACP (n-C12:0ACP) + H+ + Phosphate -> Acyl carrier protein + Dodecanoly-phosphate (n-C12:0)  (cytosol)
   Genes: acpP and plsX

2. Acyl-phosphate:glycerol-3-phosphate acyltransferase (C12:0)
   Dodecanoly-phosphate (n-C12:0) + Glycerol 3-phosphate -> 1-dodecanoyl-sn-glycerol 3-phosphate + H+ + Phosphate  (cytosol)
   Genes: ygiH

3. 1-tetradecanoyl-sn-glycerol 3-phosphate O-acyltransferase (n-C12:0), EC 2.3.1.51
   1-dodecanoyl-sn-glycerol 3-phosphate + Dodecanoyl-ACP (n-C12:0ACP) -> Acyl carrier protein + 1,2-didodecanoyl-sn-glycerol 3-phosphate  (cytosol)
   Genes: plsC

4. CDP-diacylglycerol synthetase (n-C12:0), EC 2.7.7.41
   CTP + H+ + 1,2-didodecanoyl-sn-glycerol 3-phosphate -> CDP-1,2-didodecanoylglycerol + Diphosphate  (cytosol)
   Genes: cdsA

5. CDP-Diacylglycerol pyrophostatase (n-C12:0), EC 3.6.1.26
   CDP-1,2-didodecanoylglycerol + H2O -> CMP + 2 H+ + 1,2-didodecanoyl-sn-glycerol 3-phosphate  (cytosol)
   Genes: cdh

6. Phosphatidate phosphatase (n-C12:0)
   H2O + 1,2-didodecanoyl-sn-glycerol 3-phosphate -> 1,2-Diacyl-sn-glycerol (didodecanoyl, n-C12:0) + Phosphate  (cytosol)
   Genes: pgpB

7. Diacylglycerol kinase (n-C12:0)
   1,2-Diacyl-sn-glycerol (didodecanoyl, n-C12:0) + ATP -> ADP + H+ + 1,2-didodecanoyl-sn-glycerol 3-phosphate  (cytosol)
   Genes: dgkA

8. Phosphatidylglycerol synthase (n-C12:0), EC 2.7.8.5
   CDP-1,2-didodecanoylglycerol + Glycerol 3-phosphate -> CMP + H+ + Phosphatidylglycerophosphate (didodecanoyl, n-C12:0)  (cytosol)
   Genes: pgsA

9. Phosphatidylglycerol phosphate phosphatase (n-C14:0), EC 3.1.3.27
   H2O + Phosphatidylglycerophosphate (didodecanoyl, n-C12:0) -> Phosphatidylglycerol (didodecanoyl, n-C12:0) + Phosphate  (cytosol)
   Genes: pgpB or pgpA

10. Lysophospholipase L2 (acyltransferase, 2-acyl-glycerophosphoglycerol, n-C12:0)
   2-Acyl-sn-glycero-3-phosphoglycerol (n-C12:0) + Phosphatidylglycerol (didodecanoyl, n-C12:0) -> Acyl phosphatidylglycerol (n-C12:0) + Glycerophosphoglycerol  (cytosol)
   Genes: pldB

11. Glycerophosphodiester phosphodiesterase (Glycerophosphoglycerol), EC 3.1.4.46
   Glycerophosphoglycerol + H2O -> Glycerol 3-phosphate + Glycerol + H+  (cytosol)
   Genes: ugpQ

12. Acyl-phosphate:glycerol-3-phosphate acyltransferase (C14:0)
   Glycerol 3-phosphate + Tetradecanoyl-phosphate (n-C14:0) -> 1-tetradecanoyl-sn-glycerol 3-phosphate + H+ + Phosphate  (cytosol)
   Genes: ygiH

13. 1-tetradecanoyl-sn-glycerol 3-phosphate O-acyltransferase (n-C14:0), EC 2.3.1.51
   1-tetradecanoyl-sn-glycerol 3-phosphate + Myristoyl-ACP (n-C14:0ACP) -> Acyl carrier protein + 1,2-ditetradecanoyl-sn-glycerol 3-phosphate  (cytosol)
   Genes: plsC

14. CDP-diacylglycerol synthetase (n-C14:0), EC 2.7.7.41
   CTP + H+ + 1,2-ditetradecanoyl-sn-glycerol 3-phosphate -> CDP-1,2-ditetradecanoylglycerol + Diphosphate  (cytosol)
   Genes: cdsA

15. CDP-Diacylglycerol pyrophostatase (n-C14:0), EC 3.6.1.26
   CDP-1,2-ditetradecanoylglycerol + H2O -> CMP + 2 H+ + 1,2-ditetradecanoyl-sn-glycerol 3-phosphate  (cytosol)
   Genes: cdh

16. Phosphatidate phosphatase (n-C14:0)
   H2O + 1,2-ditetradecanoyl-sn-glycerol 3-phosphate -> 1,2-Diacyl-sn-glycerol (ditetradecanoyl, n-C14:0) + Phosphate  (cytosol)
   Genes: pgpB

17. Diacylglycerol kinase (n-C14:0)
   1,2-Diacyl-sn-glycerol (ditetradecanoyl, n-C14:0) + ATP -> ADP + H+ + 1,2-ditetradecanoyl-sn-glycerol 3-phosphate  (cytosol)
   Genes: dgkA

18. Phosphatidylglycerol synthase (n-C14:0)
   CDP-1,2-ditetradecanoylglycerol + Glycerol 3-phosphate -> CMP + H+ + Phosphatidylglycerophosphate (ditetradecanoyl, n-C14:0)  (cytosol)
   Genes: pgsA

19. Phosphatidylglycerol phosphate phosphatase (n-C14:0)
   H2O + Phosphatidylglycerophosphate (ditetradecanoyl, n-C14:0) -> Phosphatidylglycerol (ditetradecanoyl, n-C14:0) + Phosphate  (cytosol)
   Genes: pgpB or pgpA

20. Lysophospholipase L2 (acyltransferase, 2-acyl-glycerophosphoglycerol, n-C14:0)
   2-Acyl-sn-glycero-3-phosphoglycerol (n-C14:0) + Phosphatidylglycerol (ditetradecanoyl, n-C14:0) -> Acyl phosphatidylglycerol (n-C14:0) + Glycerophosphoglycerol  (cytosol)
   Genes: pldB

21. Lysophospholipase L2 (acyltransferase, 2-acyl-glycerophosphoethanolamine, n-C14:0)
   2-Acyl-sn-glycero-3-phosphoethanolamine (n-C14:0) + Phosphatidylglycerol (ditetradecanoyl, n-C14:0) -> Acyl phosphatidylglycerol (n-C14:0) + Sn-Glycero-3-phosphoethanolamine  (cytosol)
   Genes: pldB

22. Glycerophosphodiester phosphodiesterase (Glycerophosphoethanolamine), EC 3.1.4.46, 3.1.4.2
   Sn-Glycero-3-phosphoethanolamine + H2O -> Ethanolamine + Glycerol 3-phosphate + H+  (cytosol)
   Genes: ugpQ

23. Acyl-phosphate:glycerol-3-phosphate acyltransferase (C14:1)
   Glycerol 3-phosphate + Tetradecanoyl-phosphate (n-C14:1) -> 1-tetradec-7-enoyl-sn-glycerol 3-phosphate + H+ + Phosphate  (cytosol)
   Genes: ygiH

24. 1-tetradec-7-enoyl-sn-glycerol 3-phosphate O-acyltransferase (n-C14:1), EC 2.3.1.51
   1-tetradec-7-enoyl-sn-glycerol 3-phosphate + Cis-tetradec-7-enoyl-[acyl-carrier protein] (n-C14:1) -> Acyl carrier protein + 1,2-ditetradec-7-enoyl-sn-glycerol 3-phosphate  (cytosol)
   Genes: plsC

25. CDP-diacylglycerol synthetase (n-C14:1), EC 2.7.7.41
   CTP + H+ + 1,2-ditetradec-7-enoyl-sn-glycerol 3-phosphate -> CDP-1,2-ditetradec-7-enoylglycerol + Diphosphate  (cytosol)
   Genes: cdsA

26. CDP-Diacylglycerol pyrophostatase (n-C14:1), EC 3.6.1.26
   CDP-1,2-ditetradec-7-enoylglycerol + H2O -> CMP + 2 H+ + 1,2-ditetradec-7-enoyl-sn-glycerol 3-phosphate  (cytosol)
   Genes: cdh

27. Phosphatidate phosphatase (n-C14:1)
   H2O + 1,2-ditetradec-7-enoyl-sn-glycerol 3-phosphate -> 1,2-Diacyl-sn-glycerol (ditetradec-7-enoyl, n-C14:1) + Phosphate  (cytosol)
   Genes: pgpB

28. Diacylglycerol kinase (n-C14:1)
   1,2-Diacyl-sn-glycerol (ditetradec-7-enoyl, n-C14:1) + ATP -> ADP + H+ + 1,2-ditetradec-7-enoyl-sn-glycerol 3-phosphate  (cytosol)
   Genes: dgkA

29. Phosphatidylglycerol synthase (n-C14:1)
   CDP-1,2-ditetradec-7-enoylglycerol + Glycerol 3-phosphate -> CMP + H+ + Phosphatidylglycerophosphate (ditetradec-7-enoyl, n-C14:1)  (cytosol)
   Genes: pgsA

30. Phosphatidylglycerol phosphate phosphatase (n-C14:1)
   H2O + Phosphatidylglycerophosphate (ditetradec-7-enoyl, n-C14:1) -> Phosphatidylglycerol (ditetradec-7-enoyl, n-C14:1) + Phosphate  (cytosol)
   Genes: pgpB or pgpA

31. Lysophospholipase L2 (acyltransferase, 2-acyl-glycerophosphoglycerol, n-C14:1)
   2-Acyl-sn-glycero-3-phosphoglycerol (n-C14:1) + Phosphatidylglycerol (ditetradec-7-enoyl, n-C14:1) -> Acyl phosphatidylglycerol (n-C14:1) + Glycerophosphoglycerol  (cytosol)
   Genes: pldB

32. Lysophospholipase L2 (acyltransferase, 2-acyl-glycerophosphoethanolamine, n-C14:1)
   2-Acyl-sn-glycero-3-phosphoethanolamine (n-C14:1) + Phosphatidylglycerol (ditetradec-7-enoyl, n-C14:1) -> Acyl phosphatidylglycerol (n-C14:1) + Sn-Glycero-3-phosphoethanolamine  (cytosol)
   Genes: pldB

33. Phosphatidylserine syntase (n-C14:1)
   CDP-1,2-ditetradec-7-enoylglycerol + L-Serine -> CMP + H+ + Phosphatidylserine (ditetradec-7-enoyl, n-C14:1)  (cytosol)
   Genes: pssA

34. Phosphatidylserine decarboxylase (n-C14:1)
   H+ + Phosphatidylserine (ditetradec-7-enoyl, n-C14:1) -> CO2 + Phosphatidylethanolamine (ditetradec-7-enoyl, n-C14:1)  (cytosol)
   Genes: psd

35. Acyl-phosphate:glycerol-3-phosphate acyltransferase (C16:0)
   Glycerol 3-phosphate + Hexadecanoyl-phosphate (n-C16:0) -> 1-hexadecanoyl-sn-glycerol 3-phosphate + H+ + Phosphate  (cytosol)
   Genes: ygiH

36. 1-hexadecanoyl-sn-glycerol 3-phosphate O-acyltransferase (n-C16:0), EC 2.3.1.51
   1-hexadecanoyl-sn-glycerol 3-phosphate + Palmitoyl-ACP (n-C16:0ACP) -> Acyl carrier protein + 1,2-dihexadecanoyl-sn-glycerol 3-phosphate  (cytosol)
   Genes: plsC

37. CDP-diacylglycerol synthetase (n-C16:0), EC 2.7.7.41
   CTP + H+ + 1,2-dihexadecanoyl-sn-glycerol 3-phosphate -> CDP-1,2-dihexadecanoylglycerol + Diphosphate  (cytosol)
   Genes: cdsA

38. CDP-Diacylglycerol pyrophostatase (n-C16:0), EC 3.6.1.26
   CDP-1,2-dihexadecanoylglycerol + H2O -> CMP + 2 H+ + 1,2-dihexadecanoyl-sn-glycerol 3-phosphate  (cytosol)
   Genes: cdh

39. Phosphatidate phosphatase (n-C16:0), EC 3.1.3.4
   H2O + 1,2-dihexadecanoyl-sn-glycerol 3-phosphate -> 1,2-Diacyl-sn-glycerol (dihexadecanoyl, n-C16:0) + Phosphate  (cytosol)
   Genes: pgpB

40. Diacylglycerol kinase (n-C16:0), EC 2.7.1.107
   1,2-Diacyl-sn-glycerol (dihexadecanoyl, n-C16:0) + ATP -> ADP + H+ + 1,2-dihexadecanoyl-sn-glycerol 3-phosphate  (cytosol)
   Genes: dgkA

41. Phosphatidylglycerol synthase (n-C16:0), EC 2.7.8.5
   CDP-1,2-dihexadecanoylglycerol + Glycerol 3-phosphate -> CMP + H+ + Phosphatidylglycerophosphate (dihexadecanoyl, n-C16:0)  (cytosol)
   Genes: pgsA

42. Phosphatidylglycerol phosphate phosphatase (n-C16:0), EC 3.1.3.27
   H2O + Phosphatidylglycerophosphate (dihexadecanoyl, n-C16:0) -> Phosphatidylglycerol (dihexadecanoyl, n-C16:0) + Phosphate  (cytosol)
   Genes: pgpA or pgpB

43. Lysophospholipase L2 (acyltransferase, 2-acyl-glycerophosphoglycerol, n-C16:0)
   2-Acyl-sn-glycero-3-phosphoglycerol (n-C16:0) + Phosphatidylglycerol (dihexadecanoyl, n-C16:0) -> Acyl phosphatidylglycerol (n-C16:0) + Glycerophosphoglycerol  (cytosol)
   Genes: pldB

44. Lysophospholipase L2 (acyltransferase, 2-acyl-glycerophosphoethanolamine, n-C16:0)
   2-Acyl-sn-glycero-3-phosphoethanolamine (n-C16:0) + Phosphatidylglycerol (dihexadecanoyl, n-C16:0) -> Acyl phosphatidylglycerol (n-C16:0) + Sn-Glycero-3-phosphoethanolamine  (cytosol)
   Genes: pldB

45. Phosphatidylserine syntase (n-C16:0), EC 2.7.8.8
   CDP-1,2-dihexadecanoylglycerol + L-Serine -> CMP + H+ + Phosphatidylserine (dihexadecanoyl, n-C16:0)  (cytosol)
   Genes: pssA

46. Phosphatidylserine decarboxylase (n-C16:0), EC 4.1.1.65
   H+ + Phosphatidylserine (dihexadecanoyl, n-C16:0) -> CO2 + Phosphatidylethanolamine (dihexadecanoyl, n-C16:0)  (cytosol)
   Genes: psd

47. Acyl-phosphate:glycerol-3-phosphate acyltransferase (C16:1)
   Glycerol 3-phosphate + Hexadecanoyl-phosphate (n-C16:1) -> 1-hexadec-9-enoyl-sn-glycerol 3-phosphate + H+ + Phosphate  (cytosol)
   Genes: ygiH

48. 1-hexadec-7-enoyl-sn-glycerol 3-phosphate O-acyltransferase (n-C16:1), EC 2.3.1.51
   1-hexadec-9-enoyl-sn-glycerol 3-phosphate + Cis-hexadec-9-enoyl-[acyl-carrier protein] (n-C16:1) -> Acyl carrier protein + 1,2-dihexadec-9-enoyl-sn-glycerol 3-phosphate  (cytosol)
   Genes: plsC

49. CDP-diacylglycerol synthetase (n-C16:1), EC 2.7.7.41
   CTP + H+ + 1,2-dihexadec-9-enoyl-sn-glycerol 3-phosphate -> CDP-1,2-dihexadec-9-enoylglycerol + Diphosphate  (cytosol)
   Genes: cdsA

50. CDP-Diacylglycerol pyrophostatase (n-C16:1), EC 3.6.1.26
   CDP-1,2-dihexadec-9-enoylglycerol + H2O -> CMP + 2 H+ + 1,2-dihexadec-9-enoyl-sn-glycerol 3-phosphate  (cytosol)
   Genes: cdh

51. Phosphatidate phosphatase (n-C16:1)
   H2O + 1,2-dihexadec-9-enoyl-sn-glycerol 3-phosphate -> 1,2-Diacyl-sn-glycerol (dihexadec-9-enoyl, n-C16:1) + Phosphate  (cytosol)
   Genes: pgpB

52. Diacylglycerol kinase (n-C16:1)
   1,2-Diacyl-sn-glycerol (dihexadec-9-enoyl, n-C16:1) + ATP -> ADP + H+ + 1,2-dihexadec-9-enoyl-sn-glycerol 3-phosphate  (cytosol)
   Genes: dgkA

53. Phosphatidylglycerol synthase (n-C16:1), EC 2.7.8.5
   CDP-1,2-dihexadec-9-enoylglycerol + Glycerol 3-phosphate -> CMP + H+ + Phosphatidylglycerophosphate (dihexadec-9-enoyl, n-C16:1)  (cytosol)
   Genes: pgsA

54. Phosphatidylglycerol phosphate phosphatase (n-C16:1), EC 3.1.3.27
   H2O + Phosphatidylglycerophosphate (dihexadec-9-enoyl, n-C16:1) -> Phosphatidylglycerol (dihexadec-9-enoyl, n-C16:1) + Phosphate  (cytosol)
   Genes: pgpB or pgpA

55. Cyclopropane fatty acid synthase (Phosphatidylglycerol, n-C16:0), EC 2.1.1.79
   2 S-Adenosyl-L-methionine + Phosphatidylglycerol (dihexadec-9-enoyl, n-C16:1) -> 2 S-Adenosyl-L-homocysteine + Cyclopropane phosphatidylglycerol (dihexadec-9,10-cyclo-anoyl, n-C16:0 cyclo) + 2 H+  (cytosol)
   Genes: cfa

56. Lysophospholipase L2 (acyltransferase, 2-acyl-glycerophosphoethanolamine, n-C16:1)
   2-Acyl-sn-glycero-3-phosphoethanolamine (n-C16:1) + Phosphatidylglycerol (dihexadec-9-enoyl, n-C16:1) -> Acyl phosphatidylglycerol (n-C16:1) + Sn-Glycero-3-phosphoethanolamine  (cytosol)
   Genes: pldB

57. Lysophospholipase L2 (acyltransferase, 2-acyl-glycerophosphoglycerol, n-C16:1)
   2-Acyl-sn-glycero-3-phosphoglycerol (n-C16:1) + Phosphatidylglycerol (dihexadec-9-enoyl, n-C16:1) -> Acyl phosphatidylglycerol (n-C16:1) + Glycerophosphoglycerol  (cytosol)
   Genes: pldB

58. Phosphatidylserine syntase (n-C16:1), EC 2.7.8.8
   CDP-1,2-dihexadec-9-enoylglycerol + L-Serine -> CMP + H+ + Phosphatidylserine (dihexadec-9-enoyl, n-C16:1)  (cytosol)
   Genes: pssA

59. Phosphatidylserine decarboxylase (n-C16:1), EC 4.1.1.65
   H+ + Phosphatidylserine (dihexadec-9-enoyl, n-C16:1) -> CO2 + Phosphatidylethanolamine (dihexadec-9enoyl, n-C16:1)  (cytosol)
   Genes: psd

60. Cyclopropane fatty acid synthase (Phosphatidylethanolamine, n-C16:0), EC 2.1.1.79
   2 S-Adenosyl-L-methionine + Phosphatidylethanolamine (dihexadec-9enoyl, n-C16:1) -> 2 S-Adenosyl-L-homocysteine + Cyclopropane phosphatidylethanolamine (dihexadec-9,10-cyclo-anoyl, n-C16:0 cyclo) + 2 H+  (cytosol)
   Genes: cfa

61. Acyl-phosphate:glycerol-3-phosphate acyltransferase (C18:0)
   Glycerol 3-phosphate + Octadecanoyl-phosphate (n-C18:0) -> 1-octadecanoyl-sn-glycerol 3-phosphate + H+ + Phosphate  (cytosol)
   Genes: ygiH

62. 1-octadecanoyl-sn-glycerol 3-phosphate O-acyltransferase (n-C18:0), EC 2.3.1.51
   1-octadecanoyl-sn-glycerol 3-phosphate + Octadecanoyl-ACP (n-C18:0ACP) -> Acyl carrier protein + 1,2-dioctadecanoyl-sn-glycerol 3-phosphate  (cytosol)
   Genes: plsC

63. CDP-diacylglycerol synthetase (n-C18:0), EC 2.7.7.41
   CTP + H+ + 1,2-dioctadecanoyl-sn-glycerol 3-phosphate -> CDP-1,2-dioctadecanoylglycerol + Diphosphate  (cytosol)
   Genes: cdsA

64. CDP-Diacylglycerol pyrophostatase (n-C18:0), EC 3.6.1.26
   CDP-1,2-dioctadecanoylglycerol + H2O -> CMP + 2 H+ + 1,2-dioctadecanoyl-sn-glycerol 3-phosphate  (cytosol)
   Genes: cdh

65. Phosphatidate phosphatase (n-C18:0)
   H2O + 1,2-dioctadecanoyl-sn-glycerol 3-phosphate -> 1,2-Diacyl-sn-glycerol (dioctadecanoyl, n-C18:0) + Phosphate  (cytosol)
   Genes: pgpB

66. Diacylglycerol kinase (n-C18:0)
   1,2-Diacyl-sn-glycerol (dioctadecanoyl, n-C18:0) + ATP -> ADP + H+ + 1,2-dioctadecanoyl-sn-glycerol 3-phosphate  (cytosol)
   Genes: dgkA

67. Phosphatidylglycerol synthase (n-C18:0), EC 2.7.8.5
   CDP-1,2-dioctadecanoylglycerol + Glycerol 3-phosphate -> CMP + H+ + Phosphatidylglycerophosphate (dioctadecanoyl, n-C18:0)  (cytosol)
   Genes: pgsA

68. Phosphatidylglycerol phosphate phosphatase (n-C18:0), EC 3.1.3.27
   H2O + Phosphatidylglycerophosphate (dioctadecanoyl, n-C18:0) -> Phosphatidylglycerol (dioctadecanoyl, n-C18:0) + Phosphate  (cytosol)
   Genes: pgpA or pgpB

69. Lysophospholipase L2 (acyltransferase, 2-acyl-glycerophosphoethanolamine, n-C18:0)
   2-Acyl-sn-glycero-3-phosphoethanolamine (n-C18:0) + Phosphatidylglycerol (dioctadecanoyl, n-C18:0) -> Acyl phosphatidylglycerol (n-C18:0) + Sn-Glycero-3-phosphoethanolamine  (cytosol)
   Genes: pldB

70. Lysophospholipase L2 (acyltransferase, 2-acyl-glycerophosphoglycerol, n-C18:0)
   2-Acyl-sn-glycero-3-phosphoglycerol (n-C18:0) + Phosphatidylglycerol (dioctadecanoyl, n-C18:0) -> Acyl phosphatidylglycerol (n-C18:0) + Glycerophosphoglycerol  (cytosol)
   Genes: pldB

71. Phosphatidylserine syntase (n-C18:0), EC 2.7.8.8
   CDP-1,2-dioctadecanoylglycerol + L-Serine -> CMP + H+ + Phosphatidylserine (dioctadecanoyl, n-C18:0)  (cytosol)
   Genes: pssA

72. Phosphatidylserine decarboxylase (n-C18:0), EC 4.1.1.65
   H+ + Phosphatidylserine (dioctadecanoyl, n-C18:0) -> CO2 + Phosphatidylethanolamine (dioctadecanoyl, n-C18:0)  (cytosol)
   Genes: psd

73. Acyl-phosphate:glycerol-3-phosphate acyltransferase (C18:1)
   Glycerol 3-phosphate + Octadecanoyl-phosphate (n-C18:1) -> 1-octadec-11-enoyl-sn-glycerol 3-phosphate + H+ + Phosphate  (cytosol)
   Genes: ygiH

74. 1-octadec-7-enoyl-sn-glycerol 3-phosphate O-acyltransferase (n-C18:1), EC 2.3.1.51
   1-octadec-11-enoyl-sn-glycerol 3-phosphate + Cis-octadec-11-enoyl-[acyl-carrier protein] (n-C18:1) -> Acyl carrier protein + 1,2-dioctadec-11-enoyl-sn-glycerol 3-phosphate  (cytosol)
   Genes: plsC

75. CDP-diacylglycerol synthetase (n-C18:1), EC 2.7.7.41
   CTP + H+ + 1,2-dioctadec-11-enoyl-sn-glycerol 3-phosphate -> CDP-1,2-dioctadec-11-enoylglycerol + Diphosphate  (cytosol)
   Genes: cdsA

76. CDP-Diacylglycerol pyrophostatase (n-C18:1), EC 3.6.1.26
   CDP-1,2-dioctadec-11-enoylglycerol + H2O -> CMP + 2 H+ + 1,2-dioctadec-11-enoyl-sn-glycerol 3-phosphate  (cytosol)
   Genes: cdh

77. Phosphatidate phosphatase (n-C18:1)
   H2O + 1,2-dioctadec-11-enoyl-sn-glycerol 3-phosphate -> 1,2-Diacyl-sn-glycerol (dioctadec-11-enoyl, n-C18:1) + Phosphate  (cytosol)
   Genes: pgpB

78. Diacylglycerol kinase (n-C18:1)
   1,2-Diacyl-sn-glycerol (dioctadec-11-enoyl, n-C18:1) + ATP -> ADP + H+ + 1,2-dioctadec-11-enoyl-sn-glycerol 3-phosphate  (cytosol)
   Genes: dgkA

79. Phosphatidylglycerol synthase (n-C18:1), EC 2.7.8.5
   CDP-1,2-dioctadec-11-enoylglycerol + Glycerol 3-phosphate -> CMP + H+ + Phosphatidylglycerophosphate (dioctadec-11-enoyl, n-C18:1)  (cytosol)
   Genes: pgsA

80. Phosphatidylglycerol phosphate phosphatase (n-C18:1), EC 3.1.3.27
   H2O + Phosphatidylglycerophosphate (dioctadec-11-enoyl, n-C18:1) -> Phosphatidylglycerol (dioctadec-11-enoyl, n-C18:1) + Phosphate  (cytosol)
   Genes: pgpB or pgpA

81. Cyclopropane fatty acid synthase (Phosphatidylglycerol, n-C18:0), EC 2.1.1.79
   2 S-Adenosyl-L-methionine + Phosphatidylglycerol (dioctadec-11-enoyl, n-C18:1) -> 2 S-Adenosyl-L-homocysteine + Cyclopropane phosphatidylglycerol (dioctadec-11,12-cyclo-anoyl, n-C18:0 cyclo) + 2 H+  (cytosol)
   Genes: cfa

82. Lysophospholipase L2 (acyltransferase, 2-acyl-glycerophosphoethanolamine, n-C18:1)
   2-Acyl-sn-glycero-3-phosphoethanolamine (n-C18:1) + Phosphatidylglycerol (dioctadec-11-enoyl, n-C18:1) -> Acyl phosphatidylglycerol (n-C18:1) + Sn-Glycero-3-phosphoethanolamine  (cytosol)
   Genes: pldB

83. Lysophospholipase L2 (acyltransferase, 2-acyl-glycerophosphoglycerol, n-C18:1)
   2-Acyl-sn-glycero-3-phosphoglycerol (n-C18:1) + Phosphatidylglycerol (dioctadec-11-enoyl, n-C18:1) -> Acyl phosphatidylglycerol (n-C18:1) + Glycerophosphoglycerol  (cytosol)
   Genes: pldB

84. Phosphatidylserine syntase (n-C18:1), EC 2.7.8.8
   CDP-1,2-dioctadec-11-enoylglycerol + L-Serine -> CMP + H+ + Phosphatidylserine (dioctadec-11-enoyl, n-C18:1)  (cytosol)
   Genes: pssA

85. Phosphatidylserine decarboxylase (n-C18:1), EC 4.1.1.65
   H+ + Phosphatidylserine (dioctadec-11-enoyl, n-C18:1) -> CO2 + Phosphatidylethanolamine (dioctadec-11-enoyl, n-C18:1)  (cytosol)
   Genes: psd

86. Cyclopropane fatty acid synthase (Phosphatidylethanolamine, n-C18:0), EC 2.1.1.79
   2 S-Adenosyl-L-methionine + Phosphatidylethanolamine (dioctadec-11-enoyl, n-C18:1) -> 2 S-Adenosyl-L-homocysteine + Cyclopropane phosphatidylethanolamine (dioctadec-11,12-cyclo-anoyl, n-C18:0 cyclo) + 2 H+  (cytosol)
   Genes: cfa

87. Glycerol-3-phosphate acyltransferase (C12:0), EC 2.3.1.15
   Dodecanoyl-ACP (n-C12:0ACP) + Glycerol 3-phosphate -> 1-dodecanoyl-sn-glycerol 3-phosphate + Acyl carrier protein  (cytosol)
   Genes: acpP and plsB

88. Glycerol-3-phosphate acyltransferase (C14:0), EC 2.3.1.15
   Glycerol 3-phosphate + Myristoyl-ACP (n-C14:0ACP) -> 1-tetradecanoyl-sn-glycerol 3-phosphate + Acyl carrier protein  (cytosol)
   Genes: acpP and plsB

89. Glycerol-3-phosphate acyltransferase (C14:1), EC 2.3.1.15
   Glycerol 3-phosphate + Cis-tetradec-7-enoyl-[acyl-carrier protein] (n-C14:1) -> 1-tetradec-7-enoyl-sn-glycerol 3-phosphate + Acyl carrier protein  (cytosol)
   Genes: acpP and plsB

90. Glycerol-3-phosphate acyltransferase (C16:0), EC 2.3.1.15
   Glycerol 3-phosphate + Palmitoyl-ACP (n-C16:0ACP) -> 1-hexadecanoyl-sn-glycerol 3-phosphate + Acyl carrier protein  (cytosol)
   Genes: acpP and plsB

91. Glycerol-3-phosphate acyltransferase (C16:1), EC 2.3.1.15
   Glycerol 3-phosphate + Cis-hexadec-9-enoyl-[acyl-carrier protein] (n-C16:1) -> 1-hexadec-9-enoyl-sn-glycerol 3-phosphate + Acyl carrier protein  (cytosol)
   Genes: acpP and plsB

92. Glycerol-3-phosphate acyltransferase (C18:0), EC 2.3.1.15
   Glycerol 3-phosphate + Octadecanoyl-ACP (n-C18:0ACP) -> 1-octadecanoyl-sn-glycerol 3-phosphate + Acyl carrier protein  (cytosol)
   Genes: acpP and plsB

93. Glycerol-3-phosphate acyltransferase (C18:1), EC 2.3.1.15
   Glycerol 3-phosphate + Cis-octadec-11-enoyl-[acyl-carrier protein] (n-C18:1) -> 1-octadec-11-enoyl-sn-glycerol 3-phosphate + Acyl carrier protein  (cytosol)
   Genes: acpP and plsB

94. Phosphatidylserine syntase (n-C14:0)
   CDP-1,2-ditetradecanoylglycerol + L-Serine -> CMP + H+ + Phosphatidylserine (ditetradecanoyl, n-C14:0)  (cytosol)
   Genes: pssA

95. Phosphatidylserine decarboxylase (n-C14:0)
   H+ + Phosphatidylserine (ditetradecanoyl, n-C14:0) -> CO2 + Phosphatidylethanolamine (ditetradecanoyl, n-C14:0)  (cytosol)
   Genes: psd

96. Lysophospholipase L2 (acyltransferase, 2-acyl-glycerophosphoethanolamine, n-C12:0)
   2-Acyl-sn-glycero-3-phosphoethanolamine (n-C12:0) + Phosphatidylglycerol (didodecanoyl, n-C12:0) -> Acyl phosphatidylglycerol (n-C12:0) + Sn-Glycero-3-phosphoethanolamine  (cytosol)
   Genes: pldB

97. Phosphatidylserine syntase (n-C12:0), EC 2.7.8.8
   CDP-1,2-didodecanoylglycerol + L-Serine -> CMP + H+ + Phosphatidylserine (didodecanoyl, n-C12:0)  (cytosol)
   Genes: pssA

98. Phosphatidylserine decarboxylase (n-C12:0), EC 4.1.1.65
   H+ + Phosphatidylserine (didodecanoyl, n-C12:0) -> CO2 + Phosphatidylethanolamine (didodecanoyl, n-C12:0)  (cytosol)
   Genes: psd

99. Acylphosphatase (C12:0)
   Dodecanoly-phosphate (n-C12:0) + H2O -> Dodecanoate (n-C12:0) + 2 H+ + Phosphate  (cytosol)
   Genes: S1036

100. 2-acyl-glycerophospho-ethanolamine acyltransferase (n-C12:0)
   2-Acyl-sn-glycero-3-phosphoethanolamine (n-C12:0) + ATP + Dodecanoate (n-C12:0) -> AMP + Phosphatidylethanolamine (didodecanoyl, n-C12:0) + Diphosphate  (cytosol)
   Genes: aas

101. 2-acyl-glycerophospho-glycerol acyltransferase (n-C12:0)
   2-Acyl-sn-glycero-3-phosphoglycerol (n-C12:0) + ATP + Dodecanoate (n-C12:0) -> AMP + Phosphatidylglycerol (didodecanoyl, n-C12:0) + Diphosphate  (cytosol)
   Genes: aas

102. Acyl-(acyl carrier protein):phosphate acyltransferase (C14:0)
   H+ + Myristoyl-ACP (n-C14:0ACP) + Phosphate -> Acyl carrier protein + Tetradecanoyl-phosphate (n-C14:0)  (cytosol)
   Genes: acpP and plsX

103. Acylphosphatase (C14:0)
   H2O + Tetradecanoyl-phosphate (n-C14:0) -> 2 H+ + Phosphate + Tetradecanoate (n-C14:0)  (cytosol)
   Genes: S1036

104. 2-acyl-glycerophospho-ethanolamine acyltransferase (n-C14:0)
   2-Acyl-sn-glycero-3-phosphoethanolamine (n-C14:0) + ATP + Tetradecanoate (n-C14:0) -> AMP + Phosphatidylethanolamine (ditetradecanoyl, n-C14:0) + Diphosphate  (cytosol)
   Genes: aas

105. 2-acyl-glycerophospho-glycerol acyltransferase (n-C14:0)
   2-Acyl-sn-glycero-3-phosphoglycerol (n-C14:0) + ATP + Tetradecanoate (n-C14:0) -> AMP + Phosphatidylglycerol (ditetradecanoyl, n-C14:0) + Diphosphate  (cytosol)
   Genes: aas

106. Acyl-(acyl carrier protein):phosphate acyltransferase (C14:1)
   H+ + Phosphate + Cis-tetradec-7-enoyl-[acyl-carrier protein] (n-C14:1) -> Acyl carrier protein + Tetradecanoyl-phosphate (n-C14:1)  (cytosol)
   Genes: acpP and plsX

107. Acylphosphatase (C14:1)
   H2O + Tetradecanoyl-phosphate (n-C14:1) -> 2 H+ + Phosphate + Tetradecenoate (n-C14:1)  (cytosol)
   Genes: S1036

108. 2-acyl-glycerophospho-ethanolamine acyltransferase (n-C14:1)
   2-Acyl-sn-glycero-3-phosphoethanolamine (n-C14:1) + ATP + Tetradecenoate (n-C14:1) -> AMP + Phosphatidylethanolamine (ditetradec-7-enoyl, n-C14:1) + Diphosphate  (cytosol)
   Genes: aas

109. 2-acyl-glycerophospho-glycerol acyltransferase (n-C14:1)
   2-Acyl-sn-glycero-3-phosphoglycerol (n-C14:1) + ATP + Tetradecenoate (n-C14:1) -> AMP + Phosphatidylglycerol (ditetradec-7-enoyl, n-C14:1) + Diphosphate  (cytosol)
   Genes: aas

110. Acyl-(acyl carrier protein):phosphate acyltransferase (C16:0)
   H+ + Palmitoyl-ACP (n-C16:0ACP) + Phosphate -> Acyl carrier protein + Hexadecanoyl-phosphate (n-C16:0)  (cytosol)
   Genes: acpP and plsX

111. Acylphosphatase (C16:0)
   H2O + Hexadecanoyl-phosphate (n-C16:0) -> 2 H+ + Hexadecanoate (n-C16:0) + Phosphate  (cytosol)
   Genes: S1036

112. 2-acyl-glycerophospho-ethanolamine acyltransferase (n-C16:0), EC 2.3.1.40
   2-Acyl-sn-glycero-3-phosphoethanolamine (n-C16:0) + ATP + Hexadecanoate (n-C16:0) -> AMP + Phosphatidylethanolamine (dihexadecanoyl, n-C16:0) + Diphosphate  (cytosol)
   Genes: aas